Rbm24: innate immunity interactions
Curated in InnateDB. Organism: Mus musculus.

Myod1 interacts with Rbm24 (physical association; Rbm24 dna). chromatin immunoprecipitation assay, embryo, PMID 25217815